Reaction: prostaglandin D2 + H(+) + NADPH = NADP(+) + 11beta-prostaglandin F2
Mass and charge balanced.
Compounds:
- prostaglandin D2 (MNXM1105793; chebi:57406), C20H31O5, charge -1, SMILES CCCCC[C@H](O)/C=C/[C@H]1C(=O)C[C@H](O)[C@@H]1C/C=C\CCCC(=O)[O-]
- H(+) (MNXM1; mnx:PROTON), H, charge 1, SMILES [H+]
- NADPH (MNXM738702; chebi:57783), C21H26N7O17P3, charge -4, SMILES NC(=O)C1=CN([C@@H]2O[C@H](COP(=O)([O-])OP(=O)([O-])OC[C@H]3O[C@@H](N4C=NC5=C4N=CN=C5N)[C@H](OP(=O)([O-])[O-])[C@@H]3O)[C@@H](O)[C@H]2O)C=CC1
- NADP(+) (MNXM5; chebi:58349), C21H25N7O17P3, charge -3, SMILES NC(=O)C1=CC=C[N+]([C@@H]2O[C@H](COP(=O)([O-])OP(=O)([O-])OC[C@H]3O[C@@H](N4C=NC5=C4N=CN=C5N)[C@H](OP(=O)([O-])[O-])[C@@H]3O)[C@@H](O)[C@H]2O)=C1
- 11beta-prostaglandin F2 (MNXM740328; chebi:85173), C20H33O5, charge -1, SMILES CCCCC[C@H](O)/C=C/[C@@H]1[C@@H](C/C=C\CCCC(=O)[O-])[C@@H](O)C[C@@H]1O

The same reaction in each source database:
- KEGG: 11-epi-Prostaglandin F2alpha + NADP+ <=> Prostaglandin D2 + H+ + NADPH
- MetaCyc: 11-epi-prostaglandin F2alpha + NADP+ <= prostaglandin D2 + NADPH + H+
- Rhea: prostaglandin D2 + NADPH + H(+) = 11beta-prostaglandin F2 + NADP(+)
- SABIO-RK: H+ + NADPH + Prostaglandin D2 = NADP+ + 9alpha,11beta-Prostaglandin F2
- ModelSEED: NADP + 11-epi-PGF2a = NADPH + H+ + Prostaglandin D2

Names: 11-epi-prostaglandin F2alpha:NADP+ 11-oxidoreductase; 11-epi-Prostaglandin F2alpha:NADP+ 11-oxidoreductase; R02799; prostaglandin-F synthase; 17beta-estradiol 17-dehydrogenase; trans-1,2-dihydrobenzene-1,2-diol dehydrogenase
EC numbers: 1.1.1.188 (prostaglandin-F synthase); 1.1.1.62 (17beta-estradiol 17-dehydrogenase); 1.3.1.20 (trans-1,2-dihydrobenzene-1,2-diol dehydrogenase)
Source identifiers: KEGG R02799, MetaCyc RXN-23402, Rhea 45316, SABIO-RK 7733, ModelSEED rxn11966
MetaNetX MNXR107731
